MNXR157452: reaction in the MetaNetX namespace

Reaction: NADH (MNXM10) + 3-hydroxyphenylacetate (MNXM1363626) + O2 (MNXM735438) + H2O (WATER) = 3,4-dihydroxyphenylacetate (MNXM645) + NAD(+) (MNXM8)
Not balanced or not checked.
Compounds:
- NADH (MNXM10; chebi:57945), C21H27N7O14P2, charge -2, SMILES NC(=O)C1=CN([C@@H]2O[C@H](COP(=O)([O-])OP(=O)([O-])OC[C@H]3O[C@@H](N4C=NC5=C4N=CN=C5N)[C@H](O)[C@@H]3O)[C@@H](O)[C@H]2O)C=CC1
- 3-hydroxyphenylacetate (MNXM1363626; chebi:58149), C8H7O3, charge -1, SMILES O=C([O-])CC1=CC(O)=CC=C1
- O2 (MNXM735438; chebi:15379), O2, charge 0, SMILES O=O
- H2O (WATER; mnx:WATER), H2O, charge 0, SMILES [H]O[H]
- 3,4-dihydroxyphenylacetate (MNXM645; chebi:17612), C8H7O4, charge -1, SMILES O=C([O-])CC1=CC=C(O)C(O)=C1
- NAD(+) (MNXM8; chebi:57540), C21H26N7O14P2, charge -1, SMILES NC(=O)C1=CC=C[N+]([C@@H]2O[C@H](COP(=O)([O-])OP(=O)([O-])OC[C@H]3O[C@@H](N4C=NC5=C4N=CN=C5N)[C@H](O)[C@@H]3O)[C@@H](O)[C@H]2O)=C1

The same reaction in each source database:
- BiGG FLAVO2: Nicotinamide adenine dinucleotide + 3-4-Dihydroxyphenylacetate = H+ + H2O H2O + Nicotinamide adenine dinucleotide - reduced + O2 O2 + 3-hydroxyphenylacetate
